One subsystem of iECP_1309, a genome-scale metabolic model of Escherichia coli 536: 7 reactions.

Boundary reactions, cytosol, leaves the system: P-Cresol; 5'-deoxyribose; Aminoacetaldehyde; S-Adenosyl-4-methylthio-2-oxobutanoate; (2R,4S)-2-methyl-2,3,3,4-tetrahydroxytetrahydrofuran; Oxamate.
Boundary reactions, periplasm, leaves the system: 2 3 2'3' Tetrakis beta hydroxymyristoyl D glucosaminyl 1 6 beta D glucosamine 1 4' bisphosphate.

Subsystem: Intracellular demand